# Familial juvenile hyperuricemic nephropathy
KEGG disease H02011
Category: Inherited metabolic disorder; Urinary system disease

Familial juvenile hyperuricemic nephropathy (FJHN) is an autosomal dominant disorder, which is characterized by elevated serum uric acid concentrations due to a low fractional excretion of uric acid (FEUA), defective urinary concentrating ability, interstitial nephropathy, and progression to end-stage renal failure. Recently, new terminology using the term autosomal dominant tubulointerstitial kidney disease (ADTKD) has been proposed, and FJHN is encompassed by it.

## Genes
(HNFJ1) UMOD (uromodulin)
(HNFJ2) REN (renin)
(HNFJ4) SEC61A1 (SEC61 translocon subunit alpha 1)

## Pathways
Phagosome (hsa04145)
Protein processing in endoplasmic reticulum (hsa04141)
Renin-angiotensin system (hsa04614)

## Parent group
Autosomal dominant tubulointerstitial kidney disease

## Classification
Human diseases in ICD-11 classification > 05 Endocrine, nutritional or metabolic diseases > Metabolic disorders > Inborn errors of metabolism > 5C55  Inborn errors of purine, pyrimidine or nucleotide metabolism

## Cross-references
ICD-11: 5C55.0Y
MeSH: C537696 C567760
OMIM: 162000 613092 617056

## References
Piret SE et al. Genome-wide study of familial juvenile hyperuricaemic (gouty) nephropathy (FJHN) indicates a new locus, FJHN3, linked to chromosome 2p22.1-p21. Hum Genet 129:51-8 (2011) doi:10.1007/s00439-010-0897-1
Bolar NA et al. Heterozygous Loss-of-Function SEC61A1 Mutations Cause Autosomal-Dominant Tubulo-Interstitial and Glomerulocystic Kidney Disease with Anemia. Am J Hum Genet 99:174-87 (2016) doi:10.1016/j.ajhg.2016.05.028
Hart TC et al. Mutations of the UMOD gene are responsible for medullary cystic kidney disease 2 and familial juvenile hyperuricaemic nephropathy. J Med Genet 39:882-92 (2002) doi:10.1136/jmg.39.12.882
Zivna M et al. Dominant renin gene mutations associated with early-onset hyperuricemia, anemia, and chronic kidney failure. Am J Hum Genet 85:204-13 (2009) doi:10.1016/j.ajhg.2009.07.010
